Glycan: Und-P-Gal
KEGG glycan G13191
Also called: C55-P-Gal; (Gal)1 (P-Und)1

## Properties
- Mass: 162.1 (P-Und)
- Composition: (Gal)1 (P-Und)1

## Reactions
- UDP-D-galactose + di-trans,poly-cis-Undecaprenyl phosphate <=> UDP + Und-P-Gal (R12814)
- n Und-P-Gal + Polyglycerolphosphate lipoteichoic acid <=> n di-trans,poly-cis-Undecaprenyl phosphate + G13192 (R12815)

## Pathways
- Teichoic acid biosynthesis (map00552)

## References
- Rismondo J et al. GtcA is required for LTA glycosylation in Listeria monocytogenes serovar 1/2a and Bacillus subtilis. Cell Surf 6:100038 (2020) PMID:32743150
- Percy MG et al. Identification of a Lipoteichoic Acid Glycosyltransferase Enzyme Reveals that GW-Domain-Containing Proteins Can Be Retained in the Cell Wall of Listeria monocytogenes in the Absence of Lipoteichoic Acid or Its Modifications. J Bacteriol 198:2029-42 (2016) PMID:27185829
- Yokoyama K et al. The function of galactosyl phosphorylpolyprenol in biosynthesis of lipoteichoic acid in Bacillus coagulans. Eur J Biochem 173:453-8 (1988) PMID:3360021
